RBFOX1 role in stress resilience and chronic stress recovery: proposed mechanism of action
rbfox1 LoF mutants show disrupted bdnf/trkb2 and crhb/nr3c2 expression and increased cortisol levels during development coupled with signs of allostatic overload in adulthood. Adele Leggieri, et al. bioRxiv. 2025 Jul 18;15(NA). PMC11507754, F5

A) In response to stressful challenges (yellow flash), BDNF expression levels increase, stimulating CRH transcription via TRKB.FL/TK+ (yellow pathway). At the same time, stress triggers also PACAP transcription (red pathway) and OTP-mediated transcription of RBFOX1 and CRH (blue pathway). PACAP stimulates CRH transcription via PAC1-short and inhibits CRH transcription via PAC1-hop. PACAP binding to PAC1-short also increases BDNF transcription (red line) and enhances TRKB.FL/TK+ activity (red line). RBFOX1 functions as a “switch” maintaining the balance between full-length/truncated TRKB isoforms (promoting TRKB mRNA stability and/or alternative splicing): during the stress recovery phase, RBFOX1 switches the balances in support of TRKB.T1/TK− isoform, decreasing CRH levels and turning off the HPA axis. B) RBFOX1 deletion leads to an increase in BDNF expression levels (yellow arrow and white box) and an unbalance between TRKB.FL/TK+ (increased) and TRKB.T1/TK− (decreased) isoforms. Such dysregulation ultimately leads to an increase in CRH transcription (and possible hyperactivation of the HPA axis), and increase in PAC1-hop levels as possible compensatory mechanism. Our data suggest that RBFOX1-mediated regulation of TRKB.T1/TK− mRNA stability and/or alternative splicing is necessary to promote neuroplasticity and stress resilience

Possible Homo sapiens genes, matched automatically to the figure's text: RBFOX1, OTP, CRH, BDNF, RBX1
